AAG1: pathway-derived functional interactions
Reactome functional interaction network. Organism: Homo sapiens.

AAG1 is acted on by [activation] CASP1, CASP10, CASP3, CASP5, CASP6, CASP7, CASPASE-9C.
AAG1 is functionally linked, without direction, to [same complex, same reaction] EIF2S1.
AAG1 is functionally linked, without direction, to [same complex, shared input] EIF2S2, EIF2S3B, EIF3A, EIF4A1, EIF4E, PTBP1.
AAG1 is functionally linked, without direction, to [same reaction] CASP2, EIF1.